ArsR - Corynebacteriaceae
Corynebacteriaceae, RegPrecise 3

Biological process: Arsenic resistance
Effector: Arsenite; Arsenate
Regulator family: ArsR
Regulator type: Transcription factor
Regulation mode: repressor
Genomes: Corynebacterium efficiens YS-314 (2 genes); Corynebacterium glutamicum ATCC 13032 (6 genes); Corynebacterium jeikeium K411 (3 genes); Corynebacterium urealyticum DSM 7109 (3 genes); Corynebacterium aurimucosum ATCC 700975 (2 genes)
Most common sites: GTATTGATTGTTATCAATAT, ATATTGATGACTGTCAATAT, ATATTGACAGTCATCAATAT, ATATTGATAACAATCAATAC, ATATTGACGAATGTCGATAT, ATATCGACAGGTATCAATAT

Regulated gene orthologs, most conserved first:
- arsR (Arsenic resistance transcriptional regulator ArsR, ArsR family): 5 of 5 genomes (CE0874, cg0317, jk2006, cur_0030, cauri_1870)
- arsB (Arsenite efflux membrane protein): 5 of 5 genomes (CE0875, cg1705, jk2005, cur_0031, cauri_1869)
- arsC (Arsenate reductase (EC 1.20.4.1)): 3 of 5 genomes (cg1706, jk2004, cur_0032)
